Gene list: CHRISTIANSON_ANAC102_KO_SEED-0.1%O2_DN
Species: Arabidopsis thaliana
Database: PlantGSEA
Description: Down-regulated in ANAC102 KO seeds treated with 0.1%O2 (Table S4 PubmedID:19176720)

Low-oxygen stress imposed by field waterlogging is a serious impediment to plant germination and growth. Plants respond to waterlogging with a complex set of physiological responses regulated at the transcriptional, cellular, and tissue levels. The Arabidopsis (Arabidopsis thaliana) NAC domain-containing gene ANAC102 was shown to be induced under 0.1% oxygen within 30 min in both roots and shoots as well as in 0.1% oxygen-treated germinating seeds. Overexpression of ANAC102 altered the expression of a number of genes, including many previously identified as being low-oxygen responsive. Decreasing ANAC102 expression had no effect on global gene transcription in plants but did alter expression patterns in low-oxygen-stressed seeds. Increasing or decreasing the expression of ANAC102 did not affect adult plant survival of low-oxygen stress. Decreased ANAC102 expression significantly decreased germination efficiency following a 0.1% oxygen treatment, but increased expression had no effect on germination. This protective role during germination appeared to be specific to low-oxygen stress, implicating ANAC102 as an important regulator of seed germination under flooding.
Authors: Liming Lai and Xijin Ge
Collection: Literature

Genes (111):
- ABCB21 (P-glycoprotein 21)
- ABI4 (Integrase-type DNA-binding superfamily protein)
- ACHT5 (atypical CYS HIS rich thioredoxin 5)
- APL4 (Glucose-1-phosphate adenylyltransferase family protein)
- ARD3 (acireductone dioxygenase 3)
- ASN1 (glutamine-dependent asparagine synthase 1)
- ASPGB1 (N-terminal nucleophile aminohydrolases (Ntn hydrolases) superfamily protein)
- AT1G01640 (BTB/POZ domain-containing protein)
- AT1G08410 (P-loop containing nucleoside triphosphate hydrolases superfamily protein)
- AT1G10150 (Carbohydrate-binding protein)
- AT1G10250 (paired amphipathic helix Sin3-like protein)
- AT1G10740 (alpha/beta-Hydrolases superfamily protein)
- AT1G22110 (structural constituent of ribosome)
- AT1G23460 (Pectin lyase-like superfamily protein)
- AT1G25530 (Transmembrane amino acid transporter family protein)
- AT1G64490 (DEK, chromatin associated protein)
- AT1G70280 (NHL domain-containing protein)
- AT1G73480 (alpha/beta-Hydrolases superfamily protein)
- AT1G74940 (cyclin-dependent kinase, putative (DUF581))
- AT2G24280 (alpha/beta-Hydrolases superfamily protein)
- AT2G28080 (UDP-Glycosyltransferase superfamily protein)
- AT2G32050 (cell cycle control-like protein (DUF572))
- AT2G44660 (ALG6, ALG8 glycosyltransferase family)
- AT2G45180 (Bifunctional inhibitor/lipid-transfer protein/seed storage 2S albumin superfamily protein)
- AT3G45450 (Double Clp-N motif-containing P-loop nucleoside triphosphate hydrolases superfamily protein)
- AT3G52060 (core-2/I-branching beta-1,6-N-acetylglucosaminyltransferase family protein)
- AT3G56360 (uncharacterized protein)
- AT3G59940 (Galactose oxidase/kelch repeat superfamily protein)
- AT4G01610 (Cysteine proteinases superfamily protein)
- AT4G09150 (T-complex protein 11)
- AT4G11310 (Papain family cysteine protease)
- AT4G12980 (Auxin-responsive family protein)
- AT4G19450 (Major facilitator superfamily protein)
- AT4G25620 (hydroxyproline-rich glycoprotein family protein)
- AT4G30350 (Double Clp-N motif-containing P-loop nucleoside triphosphate hydrolases superfamily protein)
- AT4G36010 (Pathogenesis-related thaumatin superfamily protein)
- AT5G03230 (senescence regulator (Protein of unknown function, DUF584))
- AT5G03610 (GDSL-like Lipase/Acylhydrolase superfamily protein)
- AT5G06570 (alpha/beta-Hydrolases superfamily protein)
- AT5G13030 (selenoprotein O)
- AT5G14120 (Major facilitator superfamily protein)
- AT5G18360 (Disease resistance protein (TIR-NBS-LRR class) family)
- AT5G45650 (subtilase family protein)
- AT5G45670 (GDSL-like Lipase/Acylhydrolase superfamily protein)
- AT5G57655 (xylose isomerase family protein)
- AT5G60680 (transcription initiation factor TFIID subunit (Protein of unknown function, DUF584))
- AT5G65760 (Serine carboxypeptidase S28 family protein)
- AT5G65860 (ankyrin repeat family protein)
- ATERDJ2B (DnaJ / Sec63 Brl domains-containing protein)
- BGLU10 (beta glucosidase 10)
- BT2 (BTB and TAZ domain protein 2)
- BXL2 (beta-xylosidase 2)
- CALS1 (callose synthase 1)
- COBL5 (COBRA-like protein 5 precursor)
- COL9 (CONSTANS-like 9)
- CRK29 (cysteine-rich RLK (RECEPTOR-like protein kinase) 29)
- CYP71B2 (cytochrome P450, family 71, subfamily B, polypeptide 2)
- CYP91A2 (cytochrome P450, family 91, subfamily A, polypeptide 2)
- DIN10 (Raffinose synthase family protein)
- ETR2 (Signal transduction histidine kinase, hybrid-type, ethylene sensor)
- EXL3 (EXORDIUM like 3)
- EXPA8 (expansin A8)
- EXPA9 (expansin A9)
- FSD1 (Fe superoxide dismutase 1)
- FTSH11 (FTSH protease 11)
- G-TMT (gamma-tocopherol methyltransferase)
- GGH3 (gamma-glutamyl hydrolase 3)
- GOX2 (Aldolase-type TIM barrel family protein)
- GSO2 (Leucine-rich repeat transmembrane protein kinase)
- HAT2 (Homeobox-leucine zipper protein 4 (HB-4) / HD-ZIP protein)
- HHP1 (heptahelical transmembrane protein1)
- HSFA3 (heat shock transcription factor A3)
- IAA16 (indoleacetic acid-induced protein 16)
- IVD (isovaleryl-CoA-dehydrogenase)
- LAC8 (laccase 8)
- LCD1 (reticulata-like protein, putative (DUF3411))
- MCCA (methylcrotonyl-CoA carboxylase alpha chain)
- MPK12 (mitogen-activated protein kinase 12)
- NAC102 (NAC domain containing protein 102)
- NHO1 (Actin-like ATPase superfamily protein)
- NLA (SPX (SYG1/Pho81/XPR1) domain-containing protein)
- NPX1 (nuclear protein X1)
- PAP29 (purple acid phosphatase 29)
- PATL1 (PATELLIN 1)
- PME3 (pectin methylesterase 3)
- PMEPCRA (methylesterase PCR A)
- PROT1 (proline transporter 1)
- PYL7 (PYR1-like 7)
- RABA2b (RAB GTPase homolog A2B)
- RABA2c (RAB GTPase homolog A2C)
- RALF1 (rapid alkalinization factor 1)
- RD21A (Granulin repeat cysteine protease family protein)
- RECA2 (recA DNA recombination family protein)
- RFNR1 (root FNR 1)
- scpl44 (serine carboxypeptidase-like 44)
- SDP1 (Patatin-like phospholipase family protein)
- SUS1 (sucrose synthase 1)
- TGA1 (bZIP transcription factor family protein)
- TMK1 (transmembrane kinase 1)
- TPS11 (trehalose phosphatase/synthase 11)
- TPS8 (trehalose-6-phosphatase synthase S8)
- TPS9 (trehalose-phosphatase/synthase 9)
- TRM28 (histone-lysine N-methyltransferase SETD1B-like protein)
- TUB8 (tubulin beta 8)
- UGE3 (UDP-D-glucose/UDP-D-galactose 4-epimerase 3)
- UGT73C1 (UDP-glucosyl transferase 73C1)
- UGT76E11 (UDP-glucosyl transferase 76E11)
- UKL3 (uridine kinase-like 3)
- XTH5 (xyloglucan endotransglucosylase/hydrolase 5)
- XYL4 (beta-D-xylosidase 4)
- ZIF1 (zinc induced facilitator 1)
